EC 4.4.1.4: alliin lyase (BRENDA) (part 3 of 3)
Reaction: an S-alkyl-L-cysteine S-oxide = an alkyl sulfenate + 2-aminoacrylate

Ko, J.A.; Lee, Y.L.; Jeong, H.J.; Park, H.J. Preparation of encapsulated alliinase in alginate microparticles (2012), Biotechnol. Lett., 34, 515-518.
Organisms: Allium sativum
Natural substrates and products: (+)-(S)-allyl-L-cysteine sulfoxide -> 2-propenyl 2-propenethiosulfinate + pyruvate + NH3 (product: i.e. allicin)
Cofactors: pyridoxal 5'-phosphate (required)
Variants: preparation of encapsulated alliinase from Allium sativum in alginate microparticles to improve the use of the enzyme from garlic for medical oral treatments, method, overview. The enzyme activity of the encapsulated enzyme is increased compared to non-encapsulated, especially at low pH
pH range: the enzyme activity is immediately and irreversibly destroyed below pH 3.5, the usual pH of gastric juice
Temperature range: the enzyme activity declines rapidly at body temperature
Application: medicine (Allium sativum is used as a food, spice, and traditional medicine for many centuries. It has also antibacterial, antioxidant, anticancer and cholesterol-lowering effects, many health benefits associated with garlic can be attributed to thiosulfinates, especially allicin (2-propenyl 2-propenethiosulfinate) generated by the enzyme)
Names used: alkylsulphenate lyase; alliinase

Li, J.W.; Xia, L.; Su, Y.; Liu, H.; Xia, X.; Lu, Q.; Yang, C.; Reheman, K. Molecular imprint of enzyme active site by camel nanobodies: rapid and efficient approach to produce abzymes with alliinase activity (2012), J. Biol. Chem., 287, 13713-13721.
Organisms: Allium sativum
Natural substrates and products: (+/-)-alliin -> allicin + pyruvic acid + NH3; cell viability of B16 F10 (B16) cells treated with catalytic alliinase-specific variable domain of the heavy chain of a heavy-chain antibodies, VHHs, is reduced
Substrates and products: (+/-)-alliin -> allicin + pyruvic acid + NH3 (carbon-sulfur (C-S) bond lyase activity of alliinase and catalytic alliinase-specific variable domain of the heavy chain of a heavy-chain antibodies, VHHs, overview); 4-mercaptopyridine -> ?
Cofactors: pyridoxal 5'-phosphate
Inhibitors (-): generation and selection, as well as evaluation of variable domain of the heavy chain of a heavy-chain antibodies specific against the alliinase with inhibitory potency against alliinase, inhibitory nanobody VHHA4 that recognizes the active site. Inhibition of B16 F10 cell proliferation by antibody VHH C10 in the presence of alliin, inhibition kinetics, overview; Penicillamine (competitive inhibitor)
KM: 1.32 mM for 4-mercaptopyridine (catalytic alliinase-specific variable domain of the heavy chain of a heavy-chain antibody VHH C-10, pH 7.0, 35°C); 1.418 mM for 4-mercaptopyridine (native enzyme, pH 7.0, 35°C); 1.493 mM for (+/-)-alliin (native enzyme, pH 7.0, 35°C); 1.521 mM for (+/-)-alliin (catalytic alliinase-specific variable domain of the heavy chain of a heavy-chain antibody VHH C-10, pH 7.0, 35°C)
kcat: 0.00185 s-1 for 4-mercaptopyridine (catalytic alliinase-specific variable domain of the heavy chain of a heavy-chain antibody VHH C-10, pH 7.0, 35°C); 0.0028 s-1 for 4-mercaptopyridine (native enzyme, pH 7.0, 35°C); 0.008 s-1 for (+/-)-alliin (catalytic alliinase-specific variable domain of the heavy chain of a heavy-chain antibody VHH C-10, pH 7.0, 35°C); 0.015 s-1 for (+/-)-alliin (native enzyme, pH 7.0, 35°C)
kcat/KM: 0.084 mM-1 s-1 for 4-mercaptopyridine (catalytic alliinase-specific variable domain of the heavy chain of a heavy-chain antibody VHH C-10, pH 7.0, 35°C); 0.11 mM-1 s-1 for 4-mercaptopyridine (native enzyme, pH 7.0, 35°C); 0.331 mM-1 s-1 for (+/-)-alliin (catalytic alliinase-specific variable domain of the heavy chain of a heavy-chain antibody VHH C-10, pH 7.0, 35°C); 0.595 mM-1 s-1 for (+/-)-alliin (native enzyme, pH 7.0, 35°C)
Specific activity: 59-1003 µmol/min/mg (purified catalytic alliinase-specific variable domain of the heavy chain of a heavy-chain antibodies, pH 7.0, 35°C, substrate (+/-)-alliin); 2989 µmol/min/mg (purifed native enzyme, pH 7.0, 35°C, substrate (+/-)-alliin)
Source tissue: clove
Variants: production of antibodies with alliinase activities by exploiting the molecular mimicry of Camelus bactrianus nanobodies: enrichment of variable domain of the heavy chain of a heavy-chain antibodies specific against the alliinase via phage display, recombinant expression of the selected His-tagged antibodies in Escherichia coli strain BL21(DE3), and purification by nickel affinity chromatography
pH optimum: 7 (assay at)
Temperature optimum: 35 °C (assay at)
Purification: native enzyme by gel filtration and lectin concanavalin A affinity chromatography
Names used: alliinase

Zhang, H.; Xiao, W.; Zhao, D.; Liu, Y.; Hu, S.; Chen, C.; Xu, P.; Li, X.; Chen, J. Fiber-optic in situ analysis of the catalytic kinetics of the alliin/alliinase system (2014), J. Mol. Catal. B, 106, 111-116.
Organisms: Allium sativum
Natural substrates and products: (+/-)-alliin -> allicin + pyruvic acid + NH3
Substrates and products: (+)-alliin -> allicin + pyruvic acid + NH3 (isolated from garlic and synthetic substrate (S)-allyl-L-cysteine sulfoxide; product: i.e. 2-propenyl 2-propenethiosulfinate); (+/-)-alliin -> allicin + pyruvic acid + NH3 (isolated from garlic and synthetic substrate (S)-allyl-L-cysteine sulfoxide; product: i.e. 2-propenyl 2-propenethiosulfinate); (-)-alliin -> allicin + pyruvic acid + NH3 (isolated from garlic and synthetic substrate (S)-allyl-L-cysteine sulfoxide; product: i.e. 2-propenyl 2-propenethiosulfinate); substrate is gained from different garlic sources or synthetically
Cofactors: pyridoxal 5'-phosphate
KM: kinetic analysis of the alliin/alliinase system using a fiber-optic in situ mon-itoring system (fiber-optic drug dissolution test system, FODT) to explore the application of a fiber-opticsensor analysis technique in the process of monitoring catalytic kinetics, method and mathematical modeling, overview
Temperature optimum: 37 °C (assay at)
Names used: alliinase

Wang, J.; Cao, Y.; Wang, C.; Sun, B. Low-frequency and low-intensity ultrasound accelerates alliinase-catalysed synthesis of allicin in freshly crushed garlic (2011), J. Sci. Food Agric., 91, 1766-1772.
Organisms: Allium sativum
Natural substrates and products: (+/-)-alliin -> allicin + pyruvic acid + NH3
Substrates and products: (+/-)-alliin -> allicin + pyruvic acid + NH3 (rapid, but thermolabil enzyme reaction)
Cofactors: pyridoxal 5'-phosphate
Activators (+): low-frequency and low-intensity ultrasound accelerates alliinase-catalysed synthesis of allicin by about 42.8% in freshly crushed garlic cloves, without affecting the enzyme's temperature optimum
Specific activity: the purified alliinase shows an activity of 774.6 U/ml in presence of ultrasound, while its activity reduces to 542.5 U/ml in the absence of ultrasound
Source tissue: clove
pH optimum: 6.5 (assay at)
Temperature optimum: 35 °C (purified enzyme, optimal temperature of alliinase activity in both the presence and absence of ultrasound, best at 0.4 W cm-2)
Thermal stability: low-frequency and low-intensity ultrasound improves the enzyme's thermal stability; 42 °C (purified native enzyme, 30 min, denaturing starts); 60 °C (purified native enzyme, 30 min, inactivation)
Purification: native enzyme from cloves by ammonium sulfate fractionation, dialysis, and gel filtration
Names used: alliinase; L-(+)-S-alk(en)ylcysteine sulfoxide lyase

He, T.; Chambers, M.; Musah, R. Application of direct analysis in real time-high resolution mass spectrometry to investigations of induced plant chemical defense mechanisms - revelation of negative feedback inhibition of an alliinase (2018), Anal. Chem., 90, 12802-12809 .
Organisms: Petiveria alliacea
Substrates and products: petiveriin -> benzylsulfanol + pyruvate + NH4+
Inhibitors (-): petivericin (downstream thiosulfinate products petivericin (100 microM) and pyruvate (8.4 mM) inhibit alliinase activity by 60% and 29%, respectively, after 1 h, and a mixture of the two inhibits alliinase activity by 65%); pyruvate (downstream thiosulfinate products petivericin (100 microM) and pyruvate (8.4 mM) inhibit alliinase activity by 60% and 29%, respectively, after 1 h, and a mixture of the two inhibits alliinase activity by 65%)
Source tissue: root (woody root)

Morozova, E.; Kulikova, V.; Rodionov, A.; Revtovich, S.; Anufrieva, N.; Demidkina, T. Engineered Citrobacter freundii methionine gamma-lyase effectively produces antimicrobial thiosulfinates (2016), Biochimie, 128-129, 92-98 .
Organisms: Citrobacter freundii
Protein: megL (Q84AR1) (cf. EC 4.4.1.11)
Substrates and products: alliin + H2O -> allicin + pyruvate + NH3; ethiin + H2O -> ethanesulfenic acid + pyruvate + NH3; methiin + H2O -> methanesulfenic acid + pyruvate + NH3
KM: 0.44 mM for alliin (mutant C115H, pH 8.0, 30°C); 0.457 mM for ethiin (mutant C115H, pH 8.0, 30°C); 0.57 mM for methiin (mutant C115H, pH 8.0, 30°C); 0.63 mM for methiin (mutant C115A, pH 8.0, 30°C); 1.75 mM for alliin (mutant C115A, pH 8.0, 30°C); 5.48 mM for ethiin (mutant C115A, pH 8.0, 30°C)
kcat: 0.41 s-1 for alliin (mutant C115A, pH 8.0, 30°C); 1.25 s-1 for ethiin (mutant C115A, pH 8.0, 30°C); 1.63 s-1 for methiin (mutant C115A, pH 8.0, 30°C); 5.14 s-1 for methiin (mutant C115H, pH 8.0, 30°C); 5.59 s-1 for ethiin (mutant C115H, pH 8.0, 30°C); 11.31 s-1 for alliin (mutant C115H, pH 8.0, 30°C)
kcat/KM: 0.23 mM-1 s-1 for alliin (mutant C115A, pH 8.0, 30°C); 0.23 mM-1 s-1 for ethiin (mutant C115A, pH 8.0, 30°C); 2.6 mM-1 s-1 for methiin (mutant C115A, pH 8.0, 30°C); 9.02 mM-1 s-1 for methiin (mutant C115H, pH 8.0, 30°C); 12 mM-1 s-1 for ethiin (mutant C115H, pH 8.0, 30°C); 25.7 mM-1 s-1 for alliin (mutant C115H, pH 8.0, 30°C)
Variants: C115A (mutation leads to a decrease of the catalytic efficiency in the gamma-elimination reaction of the physiological substrate by more than an order of magnitude, reation of EC 4.4.1.11); C115H (mutation leads to loss of activity in the gamma-elimination reaction of the physiological substrate, reaction of EC 4.4.1.11. The catalytic efficiency in the beta-elimination reaction of S-substituted L-cysteine sulfoxides is increased by about an order of magnitude compared to the wild type)
Cloning: expression in Escherichia coli

Kulikova, V.; Morozova, E.; Rodionov, A.; Koval, V.; Anufrieva, N.; Revtovich, S.; Demidkina, T. Non-stereoselective decomposition of (+-)-S-alk(en)yl-l-cysteine sulfoxides to antibacterial thiosulfinates catalyzed by C115H mutant methionine gamma-lyase from Citrobacter freundii (2018), Biochimie, 151, 42-44 .
Organisms: Citrobacter freundii
Protein: megL (Q84AR1) (cf. EC 4.4.1.11)
Substrates and products: (+)-alliin + H2O -> allicin + pyruvate + NH3; (+)-methiin + H2O -> methanesulfenic acid + pyruvate + NH3; (+)-propiin + H2O -> propane-1-sulfenic acid + pyruvate + NH3; (+-)-alliin + H2O -> allicin + pyruvate + NH3; (+-)-ethiin + H2O -> ethanesulfenic acid + pyruvate + NH3; (+-)-methiin + H2O -> methanesulfenic acid + pyruvate + NH3; (+-)-propiin + H2O -> propane-1-sulfenic acid + pyruvate + NH3; enzyme additionally catalyzes the beta-elimination reaction of (+-)-S-alk(en)yl-L-cysteine sulfoxides to yield thiosulfinate, reaction of EC 4.4.1.4. It can decompose both diastereomers equally; S-butyl-L-cysteine + H2O -> butanethiol + NH3 + 2-oxopropanoate; S-ethyl-L-cysteine + H2O -> ethanethiol + NH3 + 2-oxopropanoate; S-methyl-L-cysteine + H2O -> methanethiol + NH3 + 2-oxopropanoate; S-propyl-L-cysteine + H2O -> propanethiol + NH3 + 2-oxopropanoate
KM: 0.47 mM for (+-)-ethiin (mutant C115H, pH pH 8.0, 30°C); 0.54 mM for (+)-methiin (mutant C115H, pH pH 8.0, 30°C); 0.57 mM for (+-)-methiin (mutant C115H, pH pH 8.0, 30°C); 1.1 mM for (+-)-propiin (mutant C115H, pH pH 8.0, 30°C); 1.2 mM for (+)-alliin (mutant C115H, pH pH 8.0, 30°C); 1.26 mM for (+-)-alliin (mutant C115H, pH pH 8.0, 30°C); 1.4 mM for (+)-propiin (mutant C115H, pH pH 8.0, 30°C)
kcat: 5.14 s-1 for (+-)-methiin (mutant C115H, pH pH 8.0, 30°C); 5.2 s-1 for (+)-methiin (mutant C115H, pH pH 8.0, 30°C); 5.59 s-1 for (+-)-ethiin (mutant C115H, pH pH 8.0, 30°C); 12.4 s-1 for (+-)-alliin (mutant C115H, pH pH 8.0, 30°C); 13.7 s-1 for (+)-alliin (mutant C115H, pH pH 8.0, 30°C); 20.2 s-1 for (+-)-propiin (mutant C115H, pH pH 8.0, 30°C); 21.8 s-1 for (+)-propiin (mutant C115H, pH pH 8.0, 30°C)
kcat/KM: 9 mM-1 s-1 for (+-)-methiin (mutant C115H, pH pH 8.0, 30°C); 9.6 mM-1 s-1 for (+)-methiin (mutant C115H, pH pH 8.0, 30°C); 9.8 mM-1 s-1 for (+-)-alliin (mutant C115H, pH pH 8.0, 30°C); 11 mM-1 s-1 for (+)-alliin (mutant C115H, pH pH 8.0, 30°C); 12 mM-1 s-1 for (+-)-ethiin (mutant C115H, pH pH 8.0, 30°C); 16 mM-1 s-1 for (+)-propiin (mutant C115H, pH pH 8.0, 30°C); 18 mM-1 s-1 for (+-)-propiin (mutant C115H, pH pH 8.0, 30°C)
Variants: C115H (mutant cleaves S-alk(en)yl-L-cysteine sulfoxides more effectively than the wild type)
Cloning: expression in Escherichia coli

Mitrova, K.; Svoboda, P.; Milella, L.; Ovesna, J. Alliinase and cysteine synthase transcription in developing garlic (Allium sativum L.) over time (2018), Food Chem., 251, 103-109 .
Organisms: Allium sativum
Source tissue: leaf (transcription of both cysteine synthase and alliinase is highest during sprouting and decreases significantly in fully developed leaves. Transcriptional activity further declines at the end of the growing season)
Application: analysis (development of a qRT-PCR assay that enables the quantification and normalisation of alliinase and cysteine synthase transcripts)

Tao, D.; Zhou, B.; Zhang, L.; Hu, X.; Liao, X.; Zhang, Y. Laba garlic processed by dense phase carbon dioxide the relation between green colour generation and cellular structure, alliin consumption and alliinase activity (2016), J. Sci. Food Agric., 96, 2969-2975 .
Organisms: Allium sativum
Substrates and products: alliin -> allylsulfenic acid + pyruvate + NH3
Inhibitors (-): alliinase activity decreases with increasing time of treatment with dense phase carbon dioxide as well as higher treatment pressure and temperature
Specific activity: 11.4 µmol/min/mg (sample treated with dense phase carbon dioxide at 13MPa and 55°C for 60 min, pH 6.5, 25°C); 96.9 µmol/min/mg (pH 6.5, 25°C)
Application: nutrition (dense phase carbon dioxide has a significant effect on the greening of intact garlic (Allium sativum L.) cloves. The formation of the green colour is a comprehensive result of dense phase carbon dioxide on changing cellular structure, alliin consumption and alliinase activity. DPCD treatment at 10 MPa and 55°C is the optimum condition for the greening of Laba garlic)

Chhabria, S.; Desai, K. Purification and characterisation of alliinase produced by Cupriavidus necator and its application for generation of cytotoxic agent allicin (2018), Saudi J. Biol. Sci., 25, 1429-1438 .
Organisms: Cupriavidus necator
Substrates and products: alliin -> allylsulfenic acid + pyruvate + NH3
KM: 0.83 mM for alliin (pH 7.0, 30°C)
Specific activity: 209 µmol/min/mg (pH 7.0, 30°C)
Expression: maximum alliinase production is observed at growth at 37°C and at pH 7
Subunits: dimer (2 * 55000, SDS-PAGE)
Molecular weight: 110000 Da (gel fitration)
pH optimum: 7
pH range: 6 (80% of maximum activity); 8 (80% of maximum activity)
Temperature optimum: 35 °C
Temperature range: 30 °C (80% of maximum activity); 40 °C (80% of maximum activity)